MRPS33: pathway-derived functional interactions
Reactome functional interaction network. Organism: Homo sapiens.

- MRPS33 acts on [catalysis, same complex, shared input] GADD45GIP1, MRPL1, MRPL10, MRPL11, MRPL12, MRPL13, MRPL14, MRPL15, MRPL16, MRPL17, MRPL18, MRPL19, MRPL2, MRPL20, MRPL21, MRPL22, MRPL23, MRPL24, MRPL27, MRPL28, MRPL3, MRPL30, MRPL32, MRPL33, MRPL34, MRPL35, MRPL36, MRPL37, MRPL38, MRPL39, MRPL4, MRPL40, MRPL41, MRPL42, MRPL43, MRPL44, MRPL45, MRPL46, MRPL47, MRPL48, MRPL49, MRPL50, MRPL51, MRPL52, MRPL53, MRPL54, MRPL55, MRPL57, MRPL58, MRPL9, OXA1L.
- MRPS33 is functionally linked, without direction, to [same complex, shared input] GFM1, GFM2, MRRF, MTIF2, MTIF3, MTRF1L, TUFM.
- MRPS33 is functionally linked, without direction, to [same complex] AURKAIP1, CHCHD1, DAP3, ERAL1, KGD4, MRPS10, MRPS11, MRPS12, MRPS14, MRPS15, MRPS16, MRPS17, MRPS18A, MRPS18B, MRPS18C, MRPS2, MRPS21, MRPS22, MRPS23, MRPS24, MRPS25, MRPS26, MRPS27, MRPS28, MRPS30, MRPS31, MRPS34, MRPS35, MRPS5, MRPS6, MRPS7, MRPS9, PTCD3.